Pathway figure: Signaling pathways for longevity
Paper: Lessons from C. elegans: Signaling pathways for longevity. Louis R. Lapierre, et al. Trends Endocrinol Metab. ;23(12):637-644. PMC3502657, F1
Candidate Caenorhabditis elegans genes, from OCR of the figure and alias matching: daf-2, ins-7, age-1, daf-18, rheb-1, daf-15, rict-1, pdk-1, rle-1, akt-2, akt-1, hcf-1, sgk-1, smk-1, hsf-1, skn-1, daf-16, pha-4, lipl-4, unc-51
Candidate Homo sapiens genes, from OCR of the figure and alias matching: IGF1, RHEB, PTEN, PDK1, RICTOR, AKT2, AKT1, SGK1
Candidate Mus musculus genes, from OCR of the figure and alias matching: tor, Pten, Pdk1, Rictor, Akt2, Akt1, Sgk1, Hsf1

Caption: A. In daf-2/InR insulin-receptor mutants, insulin-like peptides (e.g., INS-7) secreted from neurons reach intestinal cells and trigger the canonical insulin-signaling pathway, which prevents DAF-16/FOXO from entering the nucleus. Other mechanisms of DAF-16/FOXO regulation include ubiquitination (RLE-1/E3 ligase) and arginine methylation (PMRT-1/methylase). Nuclear-localized DAF-16/FOXO activity is enhanced by the action of SMK-1/SMEK and HSF-1, and is inhibited by HCF-1. The transcription factor SKN-1/Nrf is also required for longevity in daf-2/InR mutants. Collectively, these factors transcriptionally regulate multiple output processes as noted. Autophagy is another cellular process required for daf-2/InR mutants to live long. It is not yet known whether autophagy is a transcriptionally regulated process in daf-2/InR mutants.B. TOR responds to nutrients and functions in two different complexes, TORC1 and TORC2. In analogy with mammalian studies, TORC1 is thought to interact with DAF-15/Raptor as well as Rag GTPases like RAGA-1, RAGC-1, and RHEB-1/Rheb. TORC1 and TORC1 specifically impair the activity of DAF-16/FOXO and SKN-1/Nrf, whereas it is not yet clear which of the two TOR complexes regulates PHA-4/FOXA (indicated by dashes lines). By using these transcription factors, TOR inhibits the expression of at least certain lipolysis-, autophagy-, and detoxification-associated genes. Listed as a cytoplasmic process, TOR signaling also likely modulates aging through a general suppression of translation. While the intestine has been linked to the longevity mediated by TORC1, the specific tissue requirements for TOR-dependent effects on aging have not yet been systematically investigated.Factors with longevity-promoting effects are in green and those with lifespan-limiting effects are in red. Transcription factors are in boxes. See text for details.
